Type: protein
Organism: Homo sapiens

Curated causal relations that act on it:
- ATF4 (Cyclic AMP-dependent transcription factor ATF-4) increases the expression of [this protein] by transcriptional regulation.
  Evidence (PMID 33384352; Homo sapiens): QRICH1 promotes the expression of translation-related genes. our combined ChIP-seq and RNA-seq analyses identified that QRICH1 and ATF4 were enriched at the promoters of these specific tRNA synthetases, and that ER stress positively regulated their transcription (Fig. 4I). Together, these findings suggest that QRICH1 and ATF4 modulate tRNA metabolic processes to promote secreted protein synthesis during ER stress.

Regulated entity: LARS2
Identifier: Q15031
Protein name: Leucine--tRNA ligase, mitochondrial